pentaketide chromone biosynthesis

Organisms with evidence: Aloe arborescens
Source: MetaCyc

Identifier: PWY-12
Pathway class: Polyketide Biosynthesis
Expected taxonomic range: Magnoliopsida
Expected taxonomic range: Magnoliopsida
References: PMID 15044020, 15686354, 8148006, 12226219, 12620338, 7727746, 10426943, 12946402

Summary:
General Background

Polyketide (exclusive of fatty acids) represent a large group of natural products, i.e. secondary metabolites that are widespread in fungi, bacteria and plants [PMID 12946402]. Polyketides are often involved as intermediates in the formation of a vast variety of secondary metabolites with mixed biosynthetic origin [PMID 10426943] [Schroder97a].

The entry enzymes of the biosynthesis of polyketides in plants are the polyketide synthases producing the general backbone of compounds who give rise to a large array of natural products representing an amazing degree of structural diversity. The chalcone synthase (CHS) and stilbene synthase (STS) are the most well-known plant polyketide synthases, however there exists a growing superfamily of related proteins referred to as CHS/STS-type proteins [Schroder99]. Depending on the specific polyketide synthase involved very diverse compound classes evolve such as chalcones ( flavonoid biosynthesis), stilbenes [PMID 10426943], stilbenecarboxylates [PMID 12620338], benzalacetone [PMID 12226219], pyrone [Eckermann98], C-methylated chalcone [Shen00] and acridone alkaloids [PMID 8148006] [PMID 7727746].

The formation of polyketides resembles the biosynthesis of fatty acids but is different in various aspects. In contrast to fatty acid synthases (FAS) plant polyketide synthases (PKS) are relatively small homodimeric enzymes, which do not use the acyl carrier protein (ACP) as activating agent but utilize acyl-CoA esters directly as substrates [Shen00] [Birch68]. Although the synthesis of chalcone usually does not involve modifications by other proteins the chalcone derivatives reduced at a specific position in the synthesized aromatic ring are frequently found in plants increasing the structural variability of derivatives [Schroder97a]. A number of diverse type III polyketide synthases present in various plants have been cloned and found to produce diketides and heptaketides [PMID 15044020] as well as pentaketide chromones [PMID 15686354].

About This Pathway

The pentaketide chromone synthase (PCS) involved in the biosynthesis of 5,7-dihydroxy-2-methylchromone represents a novel type of PKSs catalyzing five successive condensations steps with malonyl-CoA as the starter unit. The product is an aromatic pentaketide chromone. The pentaketide chromone synthase (EC 2.3.1.-) isolated from aloe ( Aloe arborescens) belongs to the CHS superfamily (PKS type III). The pentaketide chromone synthase is a plant-specific, unique enzyme taking up a central function in the biosynthesis of chromones [PMID 15686354].

Steps:
1. 5 H+ + 5 malonyl-CoA => 5,7-dihydroxy-2-methylchromone + 5 coenzyme A + 5 CO2 + H2O (EC 2.3.1.216; RXN-11)
   enzyme: pentaketide chromone synthase, gene not recorded (protein PCS subunit)
   enzyme: pentaketide chromone synthase [Aloe arborescens], encoded by PCS

Genes (1): PCS
